Initiation of atherosclerosis by disturbed flow
Flow-dependent cellular mechanotransduction in atherosclerosis. Daniel E. Conway, et al. J Cell Sci. 2013 Nov 15;126(22):5101-5109. PMC3828588, F2

Initiation of atherosclerosis by disturbed flow. (A) Inflammatory signaling. Fluid shear stress activates the PECAM–VE-cadherin–VEGFR2 pathway, which activates integrin signaling. Fluid shear also increases the expression of fibronectin and induces the assembly of the fibronectin matrix. Fibronectin switches integrin signaling to pro-inflammatory pathways, resulting in activation of NF-κB, PAK and JNK among others. (B) Anti-inflammatory signaling. Fibronectin also suppresses the flow activation of eNOS and production of nitric oxide (NO), thus inhibiting a major anti-inflammatory pathway. As a result, endothelial cells increase their expression of the leukocyte recruitment receptors ICAM-1 and VCAM-1, and a variety of cytokines. The combination of these effects results in the recruitment of monocytes and other leukocytes to the vessel wall. NO also decreases smooth muscle cell (SMC) contraction to reduce blood pressure (BP), and inhibits platelet reactivity, which also suppresses atherogenesis.

Possible Homo sapiens genes, matched automatically to the figure's text: PAK3, KDR, MAPK10, MAPK8, VCAM1, NOS3, DYM, PAK6, MAPK9, PAK2, PAK1, PAK5, NFKB1, PAK4, ICAM1
